Automatic matches of the figure's words to Homo sapiens gene names (unchecked): GSC, KRI1, MIR24-1, PPARA, TFEB

Caption: GSC absence results in activation of transcription factors in the intestine, with SKN-1 being regulated in parallel to DAF-12 and DAF-16. Yolk transport to oocytes is disrupted by GSC loss, resulting in lipid accumulation in the intestine and body cavity. The resulting SKN-1 activation requires OA, the FAT-6/7 FA desaturases, and the lysosomal lipases LIPL-1/3. This lipid-based signaling to SKN-1 depends partially upon LBP-8, which transports FAs from the lysosome to the nucleus. SKN-1 induces transcription of genes involved in stress resistance, detoxification, proteasome maintenance, extracellular matrix, and lipid metabolism, thereby reducing fat storage and increasing stress resistance and lifespan. Magenta denotes processes that are active in the presence of GSCs.DOI: http://dx.doi.org/10.7554/eLife.07836.019
Paper: Lipid-mediated regulation of SKN-1/Nrf in response to germ cell absence. Michael J Steinbaugh, et al. eLife. 2015;4:e07836. PMC4541496, F7
Pathway figure: SKN-1 regulation in the GSC longevity pathway
